Pathway figure: LncRNAs by polyphenols and flavonoids
Paper: LncRNAs at the Crossroads of Precision Nutrition and Cancer Chemoprevention. Camelia Munteanu, et al. Cancers (Basel). 2026 Feb;18(3). PMC12897057, F2
Text mining of the figure suggests these Homo sapiens genes: MEG3, CCDC18-AS1, HOTAIR, NEAT1, PANDAR, UCA1, MALAT1, PTTG3P, H19, BISPR, GAS5, PCAT1, NBR2, PVT1, HULC, XIST, LINC00092, HOTAIRM1, TBILA, CASC2

Caption: Modulation of lncRNAs by polyphenols and flavonoids. Polyphenols and flavonoids, including curcumin, resveratrol, epigallocatechin gallate (EGCG), quercetin, and berberine, selectively suppress oncogenic lncRNAs (e.g., HOTAIR, H19, MALAT1, NEAT1, UCA1, ROR) while inducing tumor-suppressive lncRNAs (e.g., GAS5, MEG3, NBR2, CASC2, INXS), converging on key regulatory pathways involved in proliferation, apoptosis, epithelial–mesenchymal transition (EMT), stemness, inflammation, and metabolic adaptation such as Wnt/β-catenin, TGF-β, PI3K–AKT–mTOR, and NF-κB signaling pathways. Red text denotes oncogenic lncRNAs, while green text denotes tumor-suppressive lncRNAs. Polyphenol-induced regulation of lncRNAs is concentration-, timing-, and context-dependent; therefore, individual lncRNAs are depicted according to their predominant reported functional role for clarity
